Pathway figure: Deciphering the mechanism by which the yeast Phaffia rhodozyma responds adaptively to environmental, nutritional, and genetic cues
Paper: Deciphering the mechanism by which the yeast Phaffia rhodozyma responds adaptively to environmental, nutritional, and genetic cues. Luis B Flores-Cotera, et al. J Ind Microbiol Biotechnol. 2021 Dec;48(9-10):kuab048. PMC8788774, F2

Caption: Pathway that supplies acetyl-CoA for fatty acid synthesis (Evans et al., ; Ratledge & Wynn, ) and ASX (Chavez-Cabrera et al., ) in oleaginous yeast shortly after occurring a nitrogen limitation. Nitrogen limitation promotes high cellular NADH and ATP that inhibit NAD+ isocitrate dehydrogenase. This elicits mitochondrial accumulation of intermediaries upstream of α-ketoglutarate in the TCA cycle, that is, citrate. Then citrate is exported from mitochondria to cytoplasm and cleaved by the enzyme ATP:citrate lyase (ACL) to give cytosolic acetyl-CoA and oxaloacetate. Citrate is considered the most important source of acetyl-CoA for the syntheses of fatty acid synthesis and ASX in yeasts grown under nitrogen-deficiency. P. rhodozyma possesses a citrate-malate shuttle for the translocation of citrate to cytosol.
